Pathway figure: Synthesis and Anti-Hepatoma Activities of U12 Derivatives Arresting G0/G1 Phase and Inducing Apoptosis by PI3K/AKT/mTOR Pathway
Paper: Synthesis and Anti-Hepatoma Activities of U12 Derivatives Arresting G0/G1 Phase and Inducing Apoptosis by PI3K/AKT/mTOR Pathway. Renjing Yang, et al. Pharmaceuticals (Basel). 2022 Jan;15(1):107. PMC8781819, S1

Caption: Synthesis of U12 derivatives. Reagents and conditions: (1) Ac2O, 4-DMAP, Py, r.t., 10 h; (2) SOCl2, 40 °C, 1 h; (3) Br2, Py, SOCl2, 70 °C, 6 h; (4) CH2Cl2, MeOH, 4 °C; (5) NaI, Bu4N+I−, acetone, r.t., 6 h; (6) HOBt, EDC·HCl, DMF, 4 °C, 1 h; a-i, 4℃, 24 h; (7) NaOH, MeOH, THF, r.t., 1 h.
